Organism: Citrobacter rodentium ICC168
EC: 3.1.1.106
Specific function: Deacetylates O-acetyl-ADP ribose to yield ADP-ribose and free acetate. Down-regulates ribonuclease 3 (RNase III) activity. Acts by interacting directly with the region of the ribonuclease that is required for dimerization/activation.
Domains: A1pp; (PF01661)

Gene Ontology:
Biological process: purine nucleoside metabolic process; negative regulation of ribonuclease activity
Molecular function: ribonuclease inhibitor activity; purine nucleoside binding; deacetylase activity

References:
PMID 19897651

Protein: O-acetyl-ADP-ribose deacetylase (gene YMDB, UniProt D2TT52, HMDBP12390); also called Regulator of RNase III activity